amino-acid N-acetyltransferase
KEGG ortholog K14682
Symbol: argAB
EC: 2.3.1.1

Reactions catalysed:
* Acetyl-CoA + L-Glutamate <=> CoA + N-Acetyl-L-glutamate (R00259)

Pathways:
* Arginine biosynthesis (map00220)
* Metabolic pathways (map01100)
* Biosynthesis of secondary metabolites (map01110)
* 2-Oxocarboxylic acid metabolism (map01210)
* Biosynthesis of amino acids (map01230)

Modules:
* Ornithine biosynthesis, glutamate => ornithine (M00028)

Functional classification:
* Enzymes > 2. Transferases > 2.3  Acyltransferases > 2.3.1  Transferring groups other than aminoacyl groups > 2.3.1.1  amino-acid N-acetyltransferase

Genes in model organisms:
* Arabidopsis thaliana (thale cress): NAGS1, NAGS2
* Escherichia coli K-12 MG1655: argA
* Oryza sativa japonica (Japanese rice): 4333177, 4343745
* Pseudomonas aeruginosa PAO1: argA

Cross-references:
* COG: COG0548 COG1246
* GO: 0004042

References:
* Brown K et al. Complete nucleotide sequence of the Escherichia coli argA gene. Nucleic Acids Res 15:10586 (1987) PMID:3320971
* Xu Y et al. Bioinformatic analysis of an unusual gene-enzyme relationship in the arginine biosynthetic pathway among marine gamma proteobacteria: implications concerning the formation of N-acetylated intermediates in prokaryotes. BMC Genomics 7:4 (2006) doi:10.1186/1471-2164-7-4
